A drug

[Properties]
* Formula: C49H75N15O12S
* Exact mass: 1097.544
* Mol weight: 1098.2781

[Efficacy]
* Antineoplastic, Bradykinin receptor B2 agonist

[Targets]
* BDKRB2

[Pathways of the targets]
* Calcium signaling pathway (hsa04020)
* Neuroactive ligand-receptor interaction (hsa04080)

The drug described above: Labradimil (INN/USAN)
KEGG drug D08937

[Classification]
* Target-based classification of drugs > G Protein-coupled receptors > Rhodopsin family > Bradykinin > BDKRB2

[Comment]
* a 9-amino-acid peptide
* Adjuvant, Receptor-mediated permeabiliser

[Cross-references]
* CAS: 159768-75-9
* PubChem: 96025620
* LigandBox: D08937
* NIKKAJI: J609.059A
